L-isoleucine biosynthesis in Streptococcus pneumoniae serotype 2 (strain D39 / NCTC 7466)

Class: Amino-acid biosynthesis

Sub-pathway: L-isoleucine from 2-oxobutanoate
Step 2 of 4: Ketol-acid reductoisomerase (NADP(+)), gene ilvC (SPD_0406), UniProt Q04M32, EC 1.1.1.86
  (2R)-2,3-dihydroxy-3-methylbutanoate + NADP(+) = (2S)-2-acetolactate + NADPH + H(+) [RHEA:22068]
  (2R,3R)-2,3-dihydroxy-3-methylpentanoate + NADP(+) = (S)-2-ethyl-2-hydroxy-3-oxobutanoate + NADPH + H(+) [RHEA:13493]
  Cofactors: Mg(2+)
  Function: Involved in the biosynthesis of branched-chain amino acids (BCAA). Catalyzes an alkyl-migration followed by a ketol-acid reduction of (S)-2-acetolactate (S2AL) to yield (R)-2,3-dihydroxy-isovalerate. In the isomerase reaction, S2AL is rearranged via a Mg-dependent methyl migration to produce 3-hydroxy-3-methyl-2-ketobutyrate (HMKB). In the reductase reaction, this 2-ketoacid undergoes a metal-dependent reduction by NADPH to yield (R)-2,3-dihydroxy-isovalerate.
  Evidence for the pathway: by sequence model
Step 3 of 4: Dihydroxy-acid dehydratase, gene ilvD (SPD_1956), UniProt Q04I44, EC 4.2.1.9
  (2R)-2,3-dihydroxy-3-methylbutanoate => 3-methyl-2-oxobutanoate + H2O [RHEA:24809]
  (2R,3R)-2,3-dihydroxy-3-methylpentanoate => (S)-3-methyl-2-oxopentanoate + H2O [RHEA:27694]
  Cofactors: [2Fe-2S] cluster, Mg(2+)
  Evidence for the pathway: by sequence model
